Drug: Quinapril (INN)
KEGG drug D03752

## Properties
- Formula: C25H30N2O5
- Exact mass: 438.2155
- Mol weight: 438.52

## Efficacy
- Antihypertensive, Angiotensin-converting enzyme inhibitor

## Targets
- ACE (CD143)

## Pathways of the targets
- Renin-angiotensin system (hsa04614)

## Class
- Cardiovascular agent
- DG01925  Renin-angiotensin system inhibitor
- DG01501  Angiotensin-converting enzyme inhibitor
- DG03231  Antihypertensive
- DG01501  Angiotensin-converting enzyme inhibitor

## Classification
- Anatomical Therapeutic Chemical (ATC) classification > C CARDIOVASCULAR SYSTEM > C09 AGENTS ACTING ON THE RENIN-ANGIOTENSIN SYSTEM > C09A ACE INHIBITORS, PLAIN > C09AA ACE inhibitors, plain > C09AA06 Quinapril
- Drug groups > Cardiovascular agent > DG01925  Renin-angiotensin system inhibitor > DG01501  Angiotensin-converting enzyme inhibitor > DG00338  Quinapril
- Drug groups > Cardiovascular agent > DG03231  Antihypertensive > DG01501  Angiotensin-converting enzyme inhibitor > DG00338  Quinapril
- Target-based classification of drugs > Peptidases and inhibitors > Metallo peptidases > Family M2 > ACE (CD143)
- Prodrugs [br08324.html]

## Comment
- Active form of prodrug: Quinaprilat
- Same as: C07398
- ATC code: C09AA06
- Chemical structure group: DG00338
- Product (DG00338): D00459<US>

## Cross-references
- CAS: 85441-61-8
- PubChem: 17397841
- LigandBox: D03752
- NIKKAJI: J39.673G
